Organisms with evidence: Homo sapiens, Saccharomyces cerevisiae, Escherichia coli str. K-12 substr. MG1655, Arabidopsis thaliana, Saccharomyces cerevisiae S288C
Source: MetaCyc

Reaction steps:
1. ADP + a reduced thioredoxin => dADP + an oxidized thioredoxin + H2O (EC 1.17.4.1)
   enzyme: ADP reductase [Homo sapiens], encoded by RRM1 (P23921) + RRM2 (P31350); cofactors: binuclear non-heme iron cluster; located in cytosol
   enzyme: ADP reductase [Saccharomyces cerevisiae], encoded by RNR2 (YJL026W) + RNR4 (YGR180C) + RNR1 (YER070W), RNR3 (YIL066C)
   enzyme: ADP reductase [Escherichia coli], encoded by nrdA (b2234) + nrdB (b2235); located in cytosol
   enzyme: ADP reductase [Arabidopsis thaliana], encoded by RNR1 (At2g21790) + RNR2A (At3g23580); cofactors: binuclear non-heme iron cluster
2. ATP + dADP => ADP + dATP (EC 2.7.4.6)
   enzyme: dADP kinase [Escherichia coli], encoded by ndk (b2518); located in cytosol
   enzyme: dADP kinase [Arabidopsis thaliana], encoded by NDPK1 (At4g09320)
   enzyme: dADP kinase [Saccharomyces cerevisiae], encoded by YNK1 (YKL067W)
   enzyme: dADP kinase [Homo sapiens], encoded by NME1 (P15531) + NME2 (P22392)

Genes (14): RRM1, RRM2, RNR2, RNR4, RNR1, nrdA, nrdB, RNR2A, RNR3, ndk, NDPK1, YNK1, NME1, NME2

Pathway name: adenosine deoxyribonucleotides de novo biosynthesis I

Identifier: PWY-7227
Pathway class: Adenosine Deoxyribonucleotide De Novo Biosynthesis
Part of: superpathway of purine nucleotide salvage; superpathway of adenosine nucleotides de novo biosynthesis I; superpathway of purine nucleotides de novo biosynthesis I
Linked pathways: ADP -> adenosine ribonucleotides de novo biosynthesis
Expected taxonomic range: Eukaryota; Archaea; Bacteria
